LINC01126 (Homo sapiens): relations recorded in Comparative Toxicogenomics Database

LINC01126 is affected by N,N-diethyl-m-toluamide [PMID 28991164]; fipronil [PMID 28991164]; formaldehyde [PMID 27905399]; propofol [PMID 35238236].